MNXR160942: Phospholipase A2 (18:0/18:4(6Z,9Z,12Z,15Z)) (phosphatidylcholine)

Reaction: 1-18:0-2-lysophosphatidylcholine + (6Z,9Z,12Z,15Z)-octadecatetraenoate = Phosphatidylcholine(18:0/18:4(6Z,9Z,12Z,15Z)) + H2O
Not balanced or not checked.
Compounds:
- 1-18:0-2-lysophosphatidylcholine (MNXM1091651; biggM:1agpc180)
- (6Z,9Z,12Z,15Z)-octadecatetraenoate (MNXM5608; chebi:77222), C18H27O2, charge -1, SMILES CC/C=C\C/C=C\C/C=C\C/C=C\CCCCC(=O)[O-]
- Phosphatidylcholine(18:0/18:4(6Z,9Z,12Z,15Z)) (MNXM1093755; biggM:pc180184n3)
- H2O (WATER; mnx:WATER), H2O, charge 0, SMILES [H]O[H]

The same reaction in each source database:
- BiGG PLA2PC_STC_STA_c (Phospholipase A2 (18:0/18:4(6Z,9Z,12Z,15Z)) (phosphatidylcholine)): H+ + Stearidonic acid C18:4, n-3 + 1-18:0-2-lysophosphatidylcholine = H2O H2O + Phosphatidylcholine(18:0/18:4(6Z,9Z,12Z,15Z))
